Organism: Methylibium petroleiphilum (strain ATCC BAA-1232 / LMG 22953 / PM1)

Sub-pathway: lipid IV(A) from (3R)-3-hydroxytetradecanoyl-[acyl-carrier-protein] and UDP-N-acetyl-alpha-D-glucosamine
Step 6 of 6: Tetraacyldisaccharide 4'-kinase, gene lpxK (Mpe_A2485), UniProt A2SIQ1, EC 2.7.1.130
  a lipid A disaccharide + ATP = a lipid IVA + ADP + H(+) [RHEA:67840]
  Function: Transfers the gamma-phosphate of ATP to the 4'-position of a tetraacyldisaccharide 1-phosphate intermediate (termed DS-1-P) to form tetraacyldisaccharide 1,4'-bis-phosphate (lipid IVA).
  Evidence for the pathway: by sequence model

Pathway: lipid IV(A) biosynthesis (glycolipid biosynthesis) in Methylibium petroleiphilum (strain ATCC BAA-1232 / LMG 22953 / PM1).
